Coronavirus disease - COVID-19
KEGG reference pathway map05171
Class: Human Diseases > Infectious disease: viral

Coronavirus disease of 2019 (COVID-19) is a highly contagious respiratory infection that is caused by the severe acute respiratory syndrome coronavirus 2 (SARS-CoV-2). SARS-CoV-2 infects alveolar epithelial cells [mainly alveolar epithelial type 2 (AEC2) cells] through the angiotensin-converting enzyme 2 (ACE2) receptor. Upon the occupancy of ACE2 by SARS-CoV-2, the increased serum level of free Angiotensin II (Ang II) due to a reduction of ACE2-mediated degradation promotes activation of the NF-kappa B pathway via Ang II type 1 receptor (AT1R), followed by  interleukin-6 (IL-6) production. SARS-CoV-2 also activates the innate immune system; macrophage stimulation triggers the overproduction of pro-inflammatory cytokines, including IL-6, and the "cytokine storm", which results in systemic inflammatory response syndrome and multiple organ failure. The combined effects of complement activation, dysregulated neutrophilia, endothelial injury, and hypercoagulability appear to be intertwined to drive the severe features of COVID-19.

[Interactions and regulation]
- S inhibits ACE2.
- ACE2 has lost its interaction with Angiotensin (1-7).
- Angiotensin (1-7) has lost its interaction with MAS1.
- TMPRSS2 activates S.
- S binds ACE2 and NRP1.
- Angiotensin I activates Angiotensin II.
- Angiotensin II activates AGTR1.
- CYBB activates Superoxide/Hydrogen peroxide.
- Superoxide/Hydrogen peroxide activates NFKB1/RELA.
- NFKB1/RELA induces expression of TNF, IL6, IL1B, IL12A/IL12B, MMP3, MMP1, CCL2 and IL8.
- TNF activates TNFRSF1A.
- TNFRSF1A indirectly activates NFKBIA/NFKBIB.
- HBEGF activates EGFR.
- ADAM17 activates TNF, HBEGF and IL6R.
- RNA has lost its interaction with the complex of RP-S2e group (RP-S2e, RP-S3e, RP-S3Ae, RP-S4e, RP-S5e, RP-S6e, RP-S7e, RP-S8e, RP-S9e, RP-S10e, RP-S11e, RP-S12e, RP-S13e, RP-S14e, RP-S15e, RP-S15Ae, RP-S16e, RP-S17e, RP-S18e, RP-S19e, RP-S20e, RP-S21e, RP-S23e, RP-S24e, RP-S25e, RP-S26e, RP-S27e, RP-S27Ae, RP-S28e, RP-S29e, RP-S30e, RP-SAe) + RP-L3e group (RP-L3e, RP-L4e, RP-L5e, RP-L6e, RP-L7e, RP-L7Ae, RP-L8e, RP-L9e, RP-L10e, RP-L10Ae, RP-L11e, RP-L12e, RP-L13e, RP-L13Ae, RP-L14e, RP-L15e, RP-L17e, RP-L18e, RP-L18Ae, RP-L19e, RP-L21e, RP-L22e, RP-L23e, RP-L23Ae, RP-L24e, RP-L26e, RP-L27e, RP-L27Ae, RP-L28e, RP-L29e, RP-L30e, RP-L31e, RP-L32e, RP-L34e, RP-L35e, RP-L35Ae, RP-L36e, RP-L37e, RP-L37Ae, RP-L38e, RP-L39e, RP-L40e, RP-L41e, RP-L44e, RP-LP0, RP-LP1, RP-LP2).
- nsp1 inhibits the complex of RP-S2e group + RP-L3e group.
- IL6 activates IL6R.
- IL6R activates IL6ST.
- IL6ST activates JAK1.
- JAK1 activates STAT3.
- STAT3 activates NFKB1/RELA.
- IL6 activates the complex of IL6R + IL6ST.
- The complex of IL6R + IL6ST activates JAK1.
- S binds IGH.
- IGH binds FCGR2A.
- FCGR2A activates SYK.
- FCGR2A indirectly activates ERK/P38.
- SYK activates PIK3CA_B_D/PIK3R1_2_3 and PLCG1/PLCG2.
- PLCG1/PLCG2 activates Diacylglycerol.
- Diacylglycerol activates PRKCA/PRKCB/PRKCG.
- TLR2/TLR4 activates MYD88.
- MYD88 activates IRAK1/IRAK4.
- IRAK1/IRAK4 activates TRAF6.
- TRAF6 activates the complex of MAP3K7 + MAP3K7IP2.
- TLR7/TLR8 activates IRAK1/IRAK4.
- TLR3 activates TRAF3.
- TRAF3 activates the complex of IKBKE + TBK1.
- The complex of IKBKE + TBK1 activates IRF3 by phosphorylation.
- IRF3 induces expression of IFNA and IFNB.
- MAP3K7 indirectly activates JNK.
- MAP3K7 activates IKBKA/IKBKB/IKBKG by phosphorylation.
- JNK activates JUN/FOS by phosphorylation.
- IKBKA/IKBKB/IKBKG phosphorylates NFKBIB/NFKBIA.
- NFKB1/RELA induces expression of NLRP3.
- ISG15 binds IFIH1.
- IFIH1 activates MAVS.
- MAVS activates TRAF3.
- RIGI activates MAVS.
- CASP1 activates IL1B.
- nsp6 inhibits IRF3.
- SARS coronavirus accessory protein 6 inhibits IRF3.
- CGAS activates Cyclic GMP-AMP.
- Cyclic GMP-AMP activates STING1.
- STING1 binds TBK1.
- TBK1 activates IRF3.
- nsp1 inhibits STAT1.
- STAT1 binds IRF9.
- IRF9 induces expression of ADAR, OAS, MX and EIF2AK2.
- nsp6 inhibits STAT1.
- nsp13 inhibits STAT1.
- nsp3 inhibits ISG15.
- ISG15 binds IRF3.
- IFNAR1/IFNAR2 binds JAK1/TYK2.
- JAK1/TYK2 activates STAT1 and STAT2 by phosphorylation.
- STAT2 binds IRF9.
- 3a inhibits STAT1.
- nsp6 inhibits STAT2.
- 7a inhibits STAT2.
- M inhibits STAT1.
- nsp13 inhibits STAT2.
- 7b inhibits STAT2.
- 7b inhibits STAT1.
- SARS coronavirus accessory protein 6 inhibits IRF9.
- IGH binds C1QA group (C1QA, C1QB, C1QG, C1R, C1S).
- C1QA group activates C2 and C4.
- CFB activates C3.
- C3 activates C3AR1.
- C5 activates C5 group (C5, C6, C7, C8A, C8B, C8G, C9) and C5AR1.
- C5AR1 indirectly activates SELP and VWF.
- C6 group (C6, C7, C8A, C8B, C8G, C9) activates C5 group.
- N activates MBL.
- MBL activates MASP1/MASP2.
- MASP1/MASP2 activates MASP1 and F2.
- MASP1 activates CFD.
- CFD activates C3.
- F2 activates F13A1/F13B.
- S activates MBL.

[Orthologs on the map]
- phosphatidylinositol-4,5-bisphosphate 3-kinase catalytic subunit alpha/beta/delta (PIK3CA_B_D, K00922) [EC 2.7.1.153]: human PIK3CA, PIK3CB, PIK3CD, PIK3CG
- phosphatidylinositol phospholipase C, gamma-1 (PLCG1, K01116) [EC 3.1.4.11]: human PLCG1
- peptidyl-dipeptidase A (ACE, CD143, K01283) [EC 3.4.15.1]: human ACE
- coagulation factor II (thrombin) (F2, K01313) [EC 3.4.21.5]: human F2
- complement component 1, r subcomponent (C1R, K01330) [EC 3.4.21.41]: human C1R
- complement component 1, s subcomponent (C1S, K01331) [EC 3.4.21.42]: human C1S
- complement component 2 (C2, K01332) [EC 3.4.21.43]: human C2
- complement factor D (CFD, K01334) [EC 3.4.21.46]: human CFD
- complement factor B (CFB, K01335) [EC 3.4.21.47]: human CFB
- caspase 1 (CASP1, K01370) [EC 3.4.22.36]: human CASP1
- matrix metalloproteinase-1 (interstitial collagenase) (MMP1, K01388) [EC 3.4.24.7]: human MMP1
- matrix metalloproteinase-3 (stromelysin 1, progelatinase) (MMP3, K01394) [EC 3.4.24.17]: human MMP3
- nuclear factor NF-kappa-B p105 subunit (NFKB1, K02580): human NFKB1
- NF-kappa-B inhibitor beta (NFKBIB, K02581): human NFKBIB
- phosphoinositide-3-kinase regulatory subunit alpha/beta/delta (PIK3R1_2_3, K02649): human P3R3URF-PIK3R3, PIK3R5, PIK3R1, PIK3R2, PIK3R3
- classical protein kinase C alpha type (PRKCA, K02677) [EC 2.7.11.13]: human PRKCA, PRKCB, PRKCG; budding yeast PKC1
- large subunit ribosomal protein L10Ae (RP-L10Ae, RPL10A, K02865): human RPL10A; budding yeast RPL1B, RPL1A
- large subunit ribosomal protein L10e (RP-L10e, RPL10, K02866): human RPL10L, RPL10; budding yeast RPL10
- large subunit ribosomal protein L11e (RP-L11e, RPL11, K02868): human RPL11; budding yeast RPL11B, RPL11A
- large subunit ribosomal protein L12e (RP-L12e, RPL12, K02870): human RPL12; budding yeast RPL12B, RPL12A
- large subunit ribosomal protein L13Ae (RP-L13Ae, RPL13A, K02872): human RPL13A; budding yeast RPL16A, RPL16B
- large subunit ribosomal protein L13e (RP-L13e, RPL13, K02873): human RPL13; budding yeast RPL13A, RPL13B
- large subunit ribosomal protein L14e (RP-L14e, RPL14, K02875): human RPL14; budding yeast RPL14B, RPL14A
- large subunit ribosomal protein L15e (RP-L15e, RPL15, K02877): human RPL15; budding yeast RPL15A, RPL15B
- large subunit ribosomal protein L17e (RP-L17e, RPL17, K02880): human RPL17-C18orf32, RPL17; budding yeast RPL17B, RPL17A
- large subunit ribosomal protein L18Ae (RP-L18Ae, RPL18A, K02882): human RPL18A; budding yeast RPL20A, RPL20B
- large subunit ribosomal protein L18e (RP-L18e, RPL18, K02883): human RPL18; budding yeast RPL18B, RPL18A
- large subunit ribosomal protein L19e (RP-L19e, RPL19, K02885): human RPL19; budding yeast RPL19B, RPL19A
- large subunit ribosomal protein L21e (RP-L21e, RPL21, K02889): human RPL21; budding yeast RPL21A, RPL21B
- large subunit ribosomal protein L22e (RP-L22e, RPL22, K02891): human RPL22L1, RPL22; budding yeast RPL22B, RPL22A
- large subunit ribosomal protein L23Ae (RP-L23Ae, RPL23A, K02893): human RPL23A; budding yeast RPL25
- large subunit ribosomal protein L23e (RP-L23e, RPL23, K02894): human RPL23; budding yeast RPL23A, RPL23B
- large subunit ribosomal protein L24e (RP-L24e, RPL24, K02896): human RSL24D1, RPL24; budding yeast RPL24A, RPL24B, RLP24
- large subunit ribosomal protein L26e (RP-L26e, RPL26, K02898): human RPL26L1, RPL26; budding yeast RPL26B, RPL26A
- large subunit ribosomal protein L27Ae (RP-L27Ae, RPL27A, K02900): human RPL27A; budding yeast RPL28
- large subunit ribosomal protein L27e (RP-L27e, RPL27, K02901): human RPL27; budding yeast RPL27B, RPL27A
- large subunit ribosomal protein L28e (RP-L28e, RPL28, K02903): human RPL28
- large subunit ribosomal protein L29e (RP-L29e, RPL29, K02905): human RPL29; budding yeast RPL29
- large subunit ribosomal protein L30e (RP-L30e, RPL30, K02908): human 100652953, RPL30; budding yeast RPL30
- large subunit ribosomal protein L31e (RP-L31e, RPL31, K02910): human RPL31; budding yeast RPL31A, RPL31B
- large subunit ribosomal protein L32e (RP-L32e, RPL32, K02912): human RPL32; budding yeast RPL32
- large subunit ribosomal protein L34e (RP-L34e, RPL34, K02915): human RPL34; budding yeast RPL34A, RPL34B
- large subunit ribosomal protein L35Ae (RP-L35Ae, RPL35A, K02917): human RPL35A; budding yeast RPL33B, RPL33A
- large subunit ribosomal protein L35e (RP-L35e, RPL35, K02918): human RPL35; budding yeast RPL35B, RPL35A
- large subunit ribosomal protein L36e (RP-L36e, RPL36, K02920): human RPL36; budding yeast RPL36A, RPL36B
- large subunit ribosomal protein L37Ae (RP-L37Ae, RPL37A, K02921): human RPL37A; budding yeast RPL43B, RPL43A
- large subunit ribosomal protein L37e (RP-L37e, RPL37, K02922): human RPL37; budding yeast RPL37B, RPL37A
- large subunit ribosomal protein L38e (RP-L38e, RPL38, K02923): human RPL38; budding yeast RPL38
- large subunit ribosomal protein L39e (RP-L39e, RPL39, K02924): human RPL39L, RPL39; budding yeast RPL39
- large subunit ribosomal protein L3e (RP-L3e, RPL3, K02925): human RPL3, RPL3L; budding yeast RPL3
- ubiquitin-large subunit ribosomal protein L40e (RP-L40e, RPL40, K02927): human UBA52; budding yeast RPL40A, RPL40B
- large subunit ribosomal protein L41e (RP-L41e, RPL41, K02928): human RPL41; budding yeast RPL41B, RPL41A
- large subunit ribosomal protein L44e (RP-L44e, RPL44, K02929): human RPL36A-HNRNPH2, RPL36AL, RPL36A; budding yeast RPL42B, RPL42A
- large subunit ribosomal protein L4e (RP-L4e, RPL4, K02930): human RPL4; budding yeast RPL4A, RPL4B
- large subunit ribosomal protein L5e (RP-L5e, RPL5, K02932): human RPL5; budding yeast RPL5
- large subunit ribosomal protein L6e (RP-L6e, RPL6, K02934): human RPL6; budding yeast RPL6B, RPL6A
- large subunit ribosomal protein L7Ae (RP-L7Ae, RPL7A, K02936): human RPL7A; budding yeast RPL8A, RPL8B
- large subunit ribosomal protein L7e (RP-L7e, RPL7, K02937): human RPL7; budding yeast RPL7A, RLP7, RPL7B
- large subunit ribosomal protein L8e (RP-L8e, RPL8, K02938): human RPL8; budding yeast RPL2A, RPL2B
- large subunit ribosomal protein L9e (RP-L9e, RPL9, K02940): human RPL9; budding yeast RPL9A, RPL9B
- large subunit ribosomal protein LP0 (RP-LP0, RPLP0, K02941): human RPLP0; budding yeast RPP0
- large subunit ribosomal protein LP1 (RP-LP1, RPLP1, K02942): human RPLP1; budding yeast RPP1A, RPP1B
- large subunit ribosomal protein LP2 (RP-LP2, RPLP2, K02943): human RPLP2; budding yeast RPP2B, RPP2A
- small subunit ribosomal protein S10e (RP-S10e, RPS10, K02947): human RPS10-NUDT3, RPS10; budding yeast RPS10B, RPS10A
- small subunit ribosomal protein S11e (RP-S11e, RPS11, K02949): human RPS11; budding yeast RPS11B, RPS11A
- small subunit ribosomal protein S12e (RP-S12e, RPS12, K02951): human RPS12; budding yeast RPS12
- small subunit ribosomal protein S13e (RP-S13e, RPS13, K02953): human RPS13; budding yeast RPS13
- small subunit ribosomal protein S14e (RP-S14e, RPS14, K02955): human RPS14; budding yeast RPS14A, RPS14B
- small subunit ribosomal protein S15Ae (RP-S15Ae, RPS15A, K02957): human RPS15A; budding yeast RPS22A, RPS22B
- small subunit ribosomal protein S15e (RP-S15e, RPS15, K02958): human RPS15; budding yeast RPS15
- small subunit ribosomal protein S16e (RP-S16e, RPS16, K02960): human RPS16; budding yeast RPS16B, RPS16A
- small subunit ribosomal protein S17e (RP-S17e, RPS17, K02962): human RPS17L, RPS17; budding yeast RPS17B, RPS17A
- small subunit ribosomal protein S18e (RP-S18e, RPS18, K02964): human RPS18; budding yeast RPS18A, RPS18B
- small subunit ribosomal protein S19e (RP-S19e, RPS19, K02966): human RPS19; budding yeast RPS19B, RPS19A
- small subunit ribosomal protein S20e (RP-S20e, RPS20, K02969): human RPS20; budding yeast RPS20
- small subunit ribosomal protein S21e (RP-S21e, RPS21, K02971): human RPS21; budding yeast RPS21B, RPS21A
- small subunit ribosomal protein S23e (RP-S23e, RPS23, K02973): human RPS23; budding yeast RPS23A, RPS23B
- small subunit ribosomal protein S24e (RP-S24e, RPS24, K02974): human RPS24; budding yeast RPS24A, RPS24B
- small subunit ribosomal protein S25e (RP-S25e, RPS25, K02975): human RPS25; budding yeast RPS25A, RPS25B
- small subunit ribosomal protein S26e (RP-S26e, RPS26, K02976): human RPS26; budding yeast RPS26B, RPS26A
- ubiquitin-small subunit ribosomal protein S27Ae (RP-S27Ae, RPS27A, K02977): human RPS27A; budding yeast RPS31
- small subunit ribosomal protein S27e (RP-S27e, RPS27, K02978): human RPS27L, RPS27; budding yeast RPS27B, RPS27A
- small subunit ribosomal protein S28e (RP-S28e, RPS28, K02979): human RPS28; budding yeast RPS28B, RPS28A
- small subunit ribosomal protein S29e (RP-S29e, RPS29, K02980): human RPS29; budding yeast RPS29B, RPS29A
- small subunit ribosomal protein S2e (RP-S2e, RPS2, K02981): human RPS2; budding yeast RPS2
- small subunit ribosomal protein S30e (RP-S30e, RPS30, K02983): human FAU; budding yeast RPS30A, RPS30B
- small subunit ribosomal protein S3Ae (RP-S3Ae, RPS3A, K02984): human RPS3A; budding yeast RPS1A, RPS1B
- small subunit ribosomal protein S3e (RP-S3e, RPS3, K02985): human RPS3; budding yeast RPS3
- small subunit ribosomal protein S4e (RP-S4e, RPS4, K02987): human RPS4Y2, RPS4X, RPS4Y1; budding yeast RPS4B, RPS4A
- small subunit ribosomal protein S5e (RP-S5e, RPS5, K02989): human RPS5; budding yeast RPS5
- small subunit ribosomal protein S6e (RP-S6e, RPS6, K02991): human RPS6; budding yeast RPS6B, RPS6A
- small subunit ribosomal protein S7e (RP-S7e, RPS7, K02993): human RPS7; budding yeast RPS7B, RPS7A
- small subunit ribosomal protein S8e (RP-S8e, RPS8, K02995): human 102723573, 102724737, RPS8; budding yeast RPS8A, RPS8B
- small subunit ribosomal protein S9e (RP-S9e, RPS9, K02997): human RPS9; budding yeast RPS9B, RPS9A
- small subunit ribosomal protein SAe (RP-SAe, RPSA, K02998): human RPSA2, RPSA; budding yeast RPS0A, RPS0B
- tumor necrosis factor superfamily, member 2 (TNF, TNFA, K03156): human TNF
- tumor necrosis factor receptor superfamily member 1A (TNFRSF1A, TNFR1, K03158): human TNFRSF1A
- TNF receptor-associated factor 3 (TRAF3, K03174): human TRAF3
- TNF receptor-associated factor 6 (TRAF6, K03175) [EC 2.3.2.27]: human TRAF6
- von Willebrand factor (VWF, K03900): human VWF
- fibrinogen alpha chain (FGA, K03903): human FGA
- fibrinogen beta chain (FGB, K03904): human FGB
- fibrinogen gamma chain (FGG, K03905): human FGG
- coagulation factor XIII B polypeptide (F13B, K03906): human F13B
- coagulation factor XIII A1 polypeptide (F13A1, K03917) [EC 2.3.2.13]: human F13A1
- complement C1q subcomponent subunit A (C1QA, K03986): human C1QA
- complement C1q subcomponent subunit B (C1QB, K03987): human C1QB
- complement C1q subcomponent subunit C (C1QG, K03988): human C1QC
- complement component 4 (C4, K03989): human C4B_2, C4A_2, C4A, C4B
- complement component 3 (C3, K03990): human C3
- mannose-binding lectin (MBL, K03991): human MBL2
- mannan-binding lectin serine protease 1 (MASP1, K03992) [EC 3.4.21.-]: human MASP1
- mannan-binding lectin serine protease 2 (MASP2, K03993) [EC 3.4.21.104]: human MASP2
- complement component 5 (C5, K03994): human C5
- complement component 6 (C6, K03995): human C6
- complement component 7 (C7, K03996): human C7
- complement component 8 subunit alpha (C8A, K03997): human C8A
- complement component 8 subunit beta (C8B, K03998): human C8B
- complement component 8 subunit gamma (C8G, K03999): human C8G
- complement component 9 (C9, K04000): human C9
- C3a anaphylatoxin chemotactic receptor (C3AR1, K04009): human C3AR1
- C5a anaphylatoxin chemotactic receptor 1 (C5AR1, CD88, K04010): human C5AR1
- angiotensin II receptor type 1 (AGTR1, K04166): human AGTR1
- proto-oncogene Mas (MAS1, K04303): human MAS1
- epidermal growth factor receptor (EGFR, ERBB1, K04361) [EC 2.7.10.1]: human EGFR
- mitogen-activated protein kinase 1/3 (ERK, MAPK1_3, K04371) [EC 2.7.11.24]: human MAPK1, MAPK3; budding yeast FUS3, KSS1
- proto-oncogene protein c-fos (FOS, K04379): human FOS
- TAK1-binding protein 2 (MAP3K7IP2, TAB2, K04404): human TAB2
- mitogen-activated protein kinase kinase kinase 7 (MAP3K7, TAK1, K04427) [EC 2.7.11.25]: human MAP3K7
- mitogen-activated protein kinase 8/9/10 (c-Jun N-terminal kinase) (JNK, K04440) [EC 2.7.11.24]: human MAPK8, MAPK9, MAPK10
- p38 MAP kinase (P38, K04441) [EC 2.7.11.24]: human MAPK14, MAPK11, MAPK13, MAPK12; budding yeast HOG1
- transcription factor AP-1 (JUN, K04448): human JUN
- inhibitor of nuclear factor kappa-B kinase subunit alpha (IKBKA, IKKA, K04467) [EC 2.7.11.10]: human CHUK
- interleukin 1 beta (IL1B, K04519): human IL1B
- signal transducer and activator of transcription 3 (STAT3, K04692): human STAT3
- interferon regulatory factor 9 (IRF9, ISGF3G, K04693): human IRF9
- myeloid differentiation primary response protein MyD88 (MYD88, K04729): human MYD88
- interleukin-1 receptor-associated kinase 1 (IRAK1, K04730) [EC 2.7.11.1]: human IRAK1
- interleukin-1 receptor-associated kinase 4 (IRAK4, K04733) [EC 2.7.11.1]: human IRAK4
- NF-kappa-B inhibitor alpha (NFKBIA, K04734): human NFKBIA
- transcription factor p65 (RELA, K04735): human RELA
- interleukin 6 receptor (IL6R, CD126, K05055): human IL6R
- interleukin 6 signal transducer (IL6ST, GP130, K05060): human IL6ST
- interferon receptor 1 (IFNAR1, K05130): human IFNAR1
- interferon receptor 2 (IFNAR2, K05131): human IFNAR2
- toll-like receptor 3 (TLR3, CD283, K05401): human TLR3
- toll-like receptor 7 (TLR7, K05404): human TLR7
- interleukin 6 (IL6, K05405): human IL6
- interleukin 12A (IL12A, K05406): human IL12A
- TANK-binding kinase 1 (TBK1, K05410) [EC 2.7.11.10]: human TBK1
- interferon regulatory factor 3 (IRF3, K05411): human IRF3
- interferon alpha (IFNA, K05414): human IFNA1, IFNA2, IFNA4, IFNA5, IFNA6, IFNA7, IFNA8, IFNA10, IFNA13, IFNA14, IFNA16, IFNA17, IFNA21
- interferon beta (IFNB, K05415): human IFNB1
- granulocyte colony-stimulating factor (CSF3, GCSF, K05423): human CSF3
- interleukin 12B (IL12B, K05425): human IL12B
- granulocyte-macrophage colony-stimulating factor (CSF2, GMCSF, K05427): human CSF2
- interleukin 2 (IL2, K05429): human IL2
- spleen tyrosine kinase (SYK, K05855) [EC 2.7.10.2]: human SYK
- phosphatidylinositol phospholipase C, gamma-2 (PLCG2, K05859) [EC 3.1.4.11]: human PLCG2
- disintegrin and metalloproteinase domain-containing protein 17 (ADAM17, TACE, K06059) [EC 3.4.24.86]: human ADAM17
- low affinity immunoglobulin gamma Fc receptor II-a (FCGR2A, CD32, K06472): human FCGR2A
- selectin, platelet (SELP, CD62P, K06496): human SELP
- neuropilin 1 (NRP1, CD304, K06724): human NRP1
- immunoglobulin heavy chain (IGH, K06856): human IGH
- inhibitor of nuclear factor kappa-B kinase subunit beta (IKBKB, IKKB, K07209) [EC 2.7.11.10]: human IKBKB
- inhibitor of nuclear factor kappa-B kinase subunit gamma (IKBKG, IKKG, K07210): human IKBKG
- inhibitor of nuclear factor kappa-B kinase subunit epsilon (IKBKE, IKKE, K07211) [EC 2.7.11.10]: human IKBKE
- heparin-binding EGF-like growth factor (HBEGF, K08523): human HBEGF
- transmembrane protease serine 2 (TMPRSS2, K09633) [EC 3.4.21.122]: human TMPRSS2
- angiotensin-converting enzyme 2 (ACE2, ACEH, K09708) [EC 3.4.17.23]: human ACE2
- interleukin 8 (IL8, CXCL8, K10030): human CXCL8
- toll-like receptor 2 (TLR2, CD282, K10159): human TLR2
- toll-like receptor 4 (TLR4, CD284, K10160): human TLR4
- toll-like receptor 8 (TLR8, CD288, K10170): human TLR8
- Janus kinase 1 (JAK1, K11217) [EC 2.7.10.2]: human JAK1
- non-receptor tyrosine-protein kinase TYK2 (TYK2, K11219) [EC 2.7.10.2]: human TYK2
- signal transducer and activator of transcription 1 (STAT1, K11220): human STAT1
- signal transducer and activator of transcription 2 (STAT2, K11221): human STAT2
- ubiquitin cross-reactive protein (ISG15, K12159): human ISG15
- ATP-dependent RNA helicase DDX58 (RIGI, DDX58, K12646) [EC 5.6.2.6]: human RIGI
- interferon-induced helicase C domain-containing protein 1 (IFIH1, MDA5, K12647) [EC 5.6.2.6]: human IFIH1
- mitochondrial antiviral-signaling protein (MAVS, IPS1, K12648): human MAVS
- stimulator of interferon genes protein (STING1, TMEM173, K12654): human STING1
- C-X-C motif chemokine 10 (CXCL10, IP10, K12671): human CXCL10
- NACHT, LRR and PYD domains-containing protein 3 (NLRP3, PYPAF1, K12800): human NLRP3
- double-stranded RNA-specific adenosine deaminase (ADAR, ADAR1, K12968) [EC 3.5.4.37]: human ADAR
- 2'-5'-oligoadenylate synthetase (OAS, K14216) [EC 2.7.7.84]: human OAS1, OAS2, OAS3
- C-C motif chemokine 2 (CCL2, MCP1, K14624): human CCL2
- interferon-induced GTP-binding protein Mx (MX, K14754): human MX1, MX2
- eukaryotic translation initiation factor 2-alpha kinase 2 (EIF2AK2, K16195) [EC 2.7.11.1]: human EIF2AK2
- cyclic GMP-AMP synthase (CGAS, MB21D1, K17834) [EC 2.7.7.86]: human CGAS
- classical protein kinase C beta type (PRKCB, K19662) [EC 2.7.11.13]: human PRKCB
- classical protein kinase C gamma type (PRKCG, K19663) [EC 2.7.11.13]: human PRKCG
- NADPH oxidase 2 (CYBB, NOX2, K21421) [EC 1.-.-.-]: human CYBB
- SARS coronavirus nucleocapsid protein (N, K24106)
- SARS coronavirus membrane protein (M, K24150)
- SARS coronavirus envelope small membrane protein (E, K24151)
- SARS coronavirus spike glycoprotein (S, K24152)
- SARS coronavirus accessory protein 3a (3a, K24579)
- SARS coronavirus accessory protein 6 (K24580)
- SARS coronavirus accessory protein 7a (7a, K24581)
- SARS coronavirus accessory protein 7b (7b, K24582)
- SARS coronavirus accessory protein 8 (K24583)
- SARS coronavirus accessory protein 10 (K24584)
- SARS coronavirus host translation inhibitor nsp1 (nsp1, K25011)
- SARS coronavirus non-structural protein 2 (nsp2, K25012)
- SARS coronavirus non-structural protein 3 (nsp3, K25013) [EC 3.4.19.12]
- SARS coronavirus non-structural protein 4 (nsp4, K25014)
- SARS coronavirus 3C-like proteinase (nsp5, K25015) [EC 3.4.22.69]
- SARS coronavirus non-structural protein 6 (nsp6, K25016)
- SARS coronavirus non-structural protein 7 (nsp7, K25017)
- SARS coronavirus non-structural protein 8 (nsp8, K25018)
- SARS coronavirus non-structural protein 9 (nsp9, K25019)
- SARS coronavirus non-structural protein 10 (nsp10, K25020)
- Coronaviridae RNA-directed RNA polymerase (nsp12, K25021) [EC 2.7.7.48]
- SARS coronavirus helicase (nsp13, K25022) [EC 5.6.2.5]
- SARS coronavirus proofreading exoribonuclease (nsp14, K25023) [EC 3.1.13.-]
- SARS coronavirus uridylate-specific endoribonuclease (nsp15, K25024)
- SARS coronavirus 2'-O-methyltransferase (nsp16, K25025) [EC 2.1.1.-]

[Compounds]
- Hydrogen peroxide (C00027)
- RNA (C00046)
- Diacylglycerol (C00165)
- Fibrin (C00290)
- Nitric oxide (C00533)
- Superoxide (C00704)
- Angiotensin I (C00873)
- Angiotensin II (C02135)
- Angiotensin (1-7) (C15850)
- Cyclic GMP-AMP (C20640)

[Network elements (human)]
- SARS-CoV-2 S to AngII-AT1R-NOX2 signaling pathway (N01307)
- SARS-CoV-2 nsp3 to MDA5-IRF7/3 signaling pathway (N01309)
- SARS-CoV-2 nsp13 to RIG-I-IRF7/3 signaling pathway (N01310)
- SARS-CoV-2 S to lectin pathway of complement cascade (N01312)
- SARS-CoV-2 S to classical pathway of complement cascade (N01314)
- SARS-CoV-2 S/N to lectin pathway of coagulation cascade (N01316)
- SARS-CoV-2 nsp1 to translation initiation (N01318)
- SARS-CoV-2 nsp6 and ORF6 to RIG-I-IRF7/3 signaling pathway (N01319)
- SARS-CoV-2 nsp3 to RIG-I-IRF7/3 signaling pathway (N01320)
- SARS-CoV-2 nsp1/6/13, ORF3a/6/7b and M to IFN signaling pathway (N01321)
- SARS-CoV-2 nsp6/13 and ORF7a/7b to IFN signaling pathway (N01322)

[Diseases]
- COVID-19 (H02398)

[Related pathways]
- mRNA surveillance pathway (map03015)
- Endocytosis (map04144)
- Vascular smooth muscle contraction (map04270)
- Complement and coagulation cascades (map04610)
- Platelet activation (map04611)
- Neutrophil extracellular trap formation (map04613)
- Renin-angiotensin system (map04614)
- Toll-like receptor signaling pathway (map04620)
- NOD-like receptor signaling pathway (map04621)
- RIG-I-like receptor signaling pathway (map04622)
- Cytosolic DNA-sensing pathway (map04623)
- JAK-STAT signaling pathway (map04630)
- Natural killer cell mediated cytotoxicity (map04650)
- Fc gamma R-mediated phagosome formation (map04666)
- TNF signaling pathway (map04668)
- Leukocyte transendothelial migration (map04670)

[References]
- Harrison AG et al. Mechanisms of SARS-CoV-2 Transmission and Pathogenesis. Trends Immunol S1471-4906(20)30233-7 (2020) doi:10.1016/j.it.2020.10.004
- Perico L et al. Immunity, endothelial injury and complement-induced coagulopathy in COVID-19. Nat Rev Nephrol 17:46-64 (2021) doi:10.1038/s41581-020-00357-4
- Battagello DS et al. Unpuzzling COVID-19: tissue-related signaling pathways associated with SARS-CoV-2 infection and transmission. Clin Sci (Lond) 134:2137-2160 (2020) doi:10.1042/CS20200904
- Felsenstein S et al. COVID-19: Immunology and treatment options. Clin Immunol 215:108448 (2020) doi:10.1016/j.clim.2020.108448
- Hojyo S et al. How COVID-19 induces cytokine storm with high mortality. Inflamm Regen 40:37 (2020) doi:10.1186/s41232-020-00146-3
- Mahmudpour M et al. COVID-19 cytokine storm: The anger of inflammation. Cytokine 133:155151 (2020) doi:10.1016/j.cyto.2020.155151
- Farooqi F et al. Treatment of Severe COVID-19 with Tocilizumab Mitigates Cytokine Storm and Averts Mechanical Ventilation During Acute Respiratory Distress: A Case Report and Literature Review. Trop Med Infect Dis 5:E112 (2020) doi:10.3390/tropicalmed5030112
- Jamilloux Y et al. Should we stimulate or suppress immune responses in COVID-19? Cytokine and anti-cytokine interventions. Autoimmun Rev 19:102567 (2020) doi:10.1016/j.autrev.2020.102567
- Kiselevskiy M et al. Immune Pathogenesis of COVID-19 Intoxication: Storm or Silence? Pharmaceuticals (Basel) 13:166 (2020) doi:10.3390/ph13080166
- Curran CS et al. COVID-19 Usurps Host Regulatory Networks. Front Pharmacol 11:1278 (2020) doi:10.3389/fphar.2020.01278
- Quan C et al. Immunopathogenesis of Coronavirus-Induced Acute Respiratory Distress Syndrome (ARDS): Potential Infection-Associated Hemophagocytic Lymphohistiocytosis. Clin Microbiol Rev 34:e00074-20 (2020) doi:10.1128/CMR.00074-20
- Ahmed-Hassan H et al. Innate Immune Responses to Highly Pathogenic Coronaviruses and Other Significant Respiratory Viral Infections. Front Immunol 11:1979 (2020) doi:10.3389/fimmu.2020.01979
- Tay MZ et al. The trinity of COVID-19: immunity, inflammation and intervention. Nat Rev Immunol 20:363-374 (2020) doi:10.1038/s41577-020-0311-8
- Xia H et al. Evasion of Type I Interferon by SARS-CoV-2. Cell Rep 33:108234 (2020) doi:10.1016/j.celrep.2020.108234
- Hartenian E et al. The molecular virology of coronaviruses. J Biol Chem 295:12910-12934 (2020) doi:10.1074/jbc.REV120.013930
- Amor S et al. Innate immunity during SARS-CoV-2: evasion strategies and activation trigger hypoxia and vascular damage. Clin Exp Immunol 202:193-209 (2020) doi:10.1111/cei.13523
- Catanzaro M et al. Immune response in COVID-19: addressing a pharmacological challenge by targeting pathways triggered by SARS-CoV-2. Signal Transduct Target Ther 5:84 (2020) doi:10.1038/s41392-020-0191-1
- Jafarzadeh A et al. Contribution of monocytes and macrophages to the local tissue inflammation and cytokine storm in COVID-19: Lessons from SARS and MERS, and potential therapeutic interventions. Life Sci 257:118102 (2020) doi:10.1016/j.lfs.2020.118102
- Merad M and Martin JC. Pathological inflammation in patients with COVID-19: a key role for monocytes and macrophages. Nat Rev Immunol 20:355-362 (2020) doi:10.1038/s41577-020-0331-4
- South AM et al. Controversies of renin-angiotensin system inhibition during the COVID-19 pandemic. Nat Rev Nephrol 16:305-307 (2020) doi:10.1038/s41581-020-0279-4
- Furuhashi M et al. Potential differential effects of renin-angiotensin system inhibitors on SARS-CoV-2 infection and lung injury in COVID-19. Hypertens Res 43:837-840 (2020) doi:10.1038/s41440-020-0478-1
- Gemmati D et al. COVID-19 and Individual Genetic Susceptibility/Receptivity: Role of ACE1/ACE2 Genes, Immunity, Inflammation and Coagulation. Might the Double X-chromosome in Females Be Protective against SARS-CoV-2 Compared to the Single X-Chromosome in Males? Int J Mol Sci 21:E3474 (2020) doi:10.3390/ijms21103474
- Kielian M. Enhancing host cell infection by SARS-CoV-2. Science 370:765-766 (2020) doi:10.1126/science.abf0732
- Risitano AM et al. Complement as a target in COVID-19? Nat Rev Immunol 20:343-344 (2020) doi:10.1038/s41577-020-0320-7
- Noris M et al. The case of complement activation in COVID-19 multiorgan impact. Kidney Int 98:314-322 (2020) doi:10.1016/j.kint.2020.05.013
- Polycarpou A et al. Rationale for targeting complement in COVID-19. EMBO Mol Med 12:e12642 (2020) doi:10.15252/emmm.202012642
- Teuwen LA et al. COVID-19: the vasculature unleashed. Nat Rev Immunol 20:389-391 (2020) doi:10.1038/s41577-020-0343-0
- Jodele S and Kohl J. Tackling COVID-19 infection through complement-targeted immunotherapy. Br J Pharmacol 178:2832-2848 (2021) doi:10.1111/bph.15187
- Chauhan AJ et al. COVID-19: A collision of complement, coagulation and inflammatory pathways. J Thromb Haemost 18:2110-2117 (2020) doi:10.1111/jth.14981
- Colling ME and Kanthi Y. COVID-19-associated coagulopathy: An exploration of mechanisms. Vasc Med 25:471-478 (2020) doi:10.1177/1358863X20932640
- McFadyen JD et al. The Emerging Threat of (Micro)Thrombosis in COVID-19 and Its Therapeutic Implications. Circ Res 127:571-587 (2020) doi:10.1161/CIRCRESAHA.120.317447
- Shi M et al. SARS-CoV-2 Nsp1 suppresses host but not viral translation through a bipartite mechanism. bioRxiv 2020.09.18.302901 (2020) doi:10.1101/2020.09.18.302901
- Paniri A and Akhavan-Niaki H. Emerging role of IL-6 and NLRP3 inflammasome as potential therapeutic targets to combat COVID-19: Role of lncRNAs in cytokine storm modulation. Life Sci 257:118114 (2020) doi:10.1016/j.lfs.2020.118114
- Omarjee L et al. Targeting T-cell senescence and cytokine storm with rapamycin to prevent severe progression in COVID-19. Clin Immunol 216:108464 (2020) doi:10.1016/j.clim.2020.108464
- Zhang S et al. Rational Use of Tocilizumab in the Treatment of Novel Coronavirus Pneumonia. Clin Drug Investig 40:511-518 (2020) doi:10.1007/s40261-020-00917-3
- PubMed ids linked to this entry: 32246101, 32327719, 32337664, 32346093, 32353634, 32376392, 32376901, 32405269, 32423094, 32433641, 32439870, 32461141, 32467561, 32544563, 32558620, 32559343, 32586214, 32608159, 32635353, 32643798, 32661197, 32687918, 32693241, 32722596, 32820801, 32922297, 32973803, 32978971, 32979938, 32995777, 33014208, 33055229, 33077917, 33132005, 33184193
